FruR2 - Ralstonia
Ralstonia, RegPrecise 3

Biological process: Fructose utilization
Effector: Fructose-1-phosphate
Regulator family: LacI
Regulator type: Transcription factor
Regulation mode: repressor
Genomes: Ralstonia solanacearum GMI1000 (4 genes); Ralstonia pickettii 12J (4 genes)
Most common sites: GATTGAAATCGATTACATTG, CTTTGGAAACGATTTCAGCG, CGCTGAAATCGTTTCCAAAG, CAATGTAATCGATTTCAATC, AATTGAAATCGATTACAGTT, CTTTGGAAACGATTTCAGCA

Regulated gene orthologs, most conserved first:
- fruR2 (Transcriptional regulator for fructose utilization, LacI family): 2 of 2 genomes (RSc2860, Rpic_3107)
- fruB (PTS system, fructose-specific IIA component (EC 2.7.1.69) / Phosphotransferase system, phosphocarrier protein HPr / Phosphoenolpyruvate-protein phosphotransferase of PTS system (EC 2.7.3.9)): 2 of 2 genomes (RSc2861, Rpic_3108)
- fruK (1-phosphofructokinase (EC 2.7.1.56)): 2 of 2 genomes (RSc2862, Rpic_3109)
- fruA (PTS system, fructose-specific IIB component (EC 2.7.1.69) / PTS system, fructose-specific IIC component (EC 2.7.1.69)): 2 of 2 genomes (RSc2863, Rpic_3110)
